Pathway: Staurosporine biosynthesis
KEGG reference pathway map00404
Class: Metabolism > Biosynthesis of other secondary metabolites

Fumitremorgin alkaloid biosynthesis, tryptophan + proline => fumitremorgin C/A (module M00786):
Step 1: L-Tryptophan + L-Proline => Brevianamide F. Reaction R10661: L-Tryptophan + L-Proline + 2 ATP <=> Brevianamide F + 2 AMP + 2 Diphosphate. Catalysed by brevianamide F synthase (FTMA, K18281).
Step 2: Brevianamide F => Tryprostatin B. Reaction R10340: Dimethylallyl diphosphate + Brevianamide F <=> Diphosphate + Tryprostatin B [EC 2.5.1.106]. Catalysed by tryprostatin B synthase (FTMPT1, K14132).
Step 3: Tryprostatin B => 6-Hydroxytryprostatin B. Reaction R10321: Tryprostatin B + [Reduced NADPH---hemoprotein reductase] + Oxygen <=> 6-Hydroxytryprostatin B + [Oxidized NADPH---hemoprotein reductase] + H2O [EC 1.14.14.118, 1.14.13.176]. Catalysed by tryprostatin B 6-hydroxylase (FTMC, CYP5076C, K17475).
Step 4: 6-Hydroxytryprostatin B => Tryprostatin A. Reaction R10588: S-Adenosyl-L-methionine + 6-Hydroxytryprostatin B <=> S-Adenosyl-L-homocysteine + Tryprostatin A [EC 2.1.1.293]. Catalysed by 6-hydroxytryprostatin B O-methyltransferase (FTMD, K18280).
Step 5: Tryprostatin A => Fumitremorgin C. Reaction R10416: Tryprostatin A + [Reduced NADPH---hemoprotein reductase] + Oxygen <=> Fumitremorgin C + [Oxidized NADPH---hemoprotein reductase] + 2 H2O [EC 1.14.19.71, 1.14.21.10]. Catalysed by fumitremorgin C synthase (FTME, CYP5066A, K17827).
Step 6: Fumitremorgin C => 12alpha,13alpha-Dihydroxyfumitremorgin C. Reaction R10414: Fumitremorgin C + 2 [Reduced NADPH---hemoprotein reductase] + 2 Oxygen <=> 12alpha,13alpha-Dihydroxyfumitremorgin C + 2 [Oxidized NADPH---hemoprotein reductase] + 2 H2O [EC 1.14.14.119, 1.14.13.177]. Catalysed by fumitremorgin C monooxygenase (FTMG, CYP5067A, K17826).
Step 7: 12alpha,13alpha-Dihydroxyfumitremorgin C => Fumitremorgin B. Reaction R10457: Dimethylallyl diphosphate + 12alpha,13alpha-Dihydroxyfumitremorgin C <=> Diphosphate + Fumitremorgin B [EC 2.5.1.110]. Catalysed by 12alpha,13alpha-dihydroxyfumitremorgin C prenyltransferase (FTMPT2, K14134).
Step 8: Fumitremorgin B => Verruculogen. Reaction R10445: Fumitremorgin B + 2-Oxoglutarate + 2 Oxygen + Reduced acceptor <=> Verruculogen + Succinate + CO2 + H2O + Acceptor [EC 1.14.11.38]. Catalysed by verruculogen synthase (FTMF, K17825).
Step 9: Verruculogen => Fumitremorgin A. Reaction R10341: Dimethylallyl diphosphate + Verruculogen <=> Diphosphate + Fumitremorgin A [EC 2.5.1.107]. Catalysed by verruculogen prenyltransferase (FTMPT3, K18279).

Staurosporine biosynthesis, tryptophan => staurosporine (module M00805):
Step 1: L-Tryptophan => IPA imine. Reaction R11119: L-Tryptophan + Oxygen <=> IPA imine + Hydrogen peroxide [EC 1.4.3.-]. Catalysed by tryptophan oxidase StaO (staO, K20075); tryptophan oxidase VioA (vioA, K20086).
Step 2: IPA imine => Chromopyrrolate. Reaction R11120: 2 IPA imine <=> Chromopyrrolate. Catalysed by chromopyrrolic acid synthase (staD, K20076).
Step 3: Chromopyrrolate => K-252c. Reaction R11121: Chromopyrrolate + 2 Oxygen + 2 NADH + 3 H+ <=> K-252c + 2 CO2 + 3 H2O + 2 NAD+ [EC 1.13.12.-]. Catalysed by flavin-dependent monooxygenase StaC (staC, K20077); cytochrome P450 StaP (staP, K20078).
Step 4: K-252c => Holyrine A. Reaction R11122: K-252c + dTDP-L-ristosamine <=> Holyrine A + dTDP [EC 2.4.-.-]. Catalysed by N-glycosyltransferase StaG (staG, K20079).
Step 5: Reaction R11123: Holyrine A <=> O-Demethyl-N-demethyl-staurosporine. Catalysed by cytochrome P450 StaN (staN, K20080).
Step 6: Reaction R11129: O-Demethyl-N-demethyl-staurosporine <=> 3'-Demethylstaurosporine. Catalysed by N-methyltransferase StaMA (staMA, K20081).
Step 7: 3'-Demethylstaurosporine => Staurosporine. Reaction R05757: S-Adenosyl-L-methionine + 3'-Demethylstaurosporine <=> S-Adenosyl-L-homocysteine + Staurosporine [EC 2.1.1.139]. Catalysed by O-methyltransferase StaMB (staMB, K20082).

Rebeccamycin biosynthesis, tryptophan => rebeccamycin (module M00789):
Step 1: L-Tryptophan => 7-Chloro-L-tryptophan. Reaction R09570: L-Tryptophan + FADH2 + Cl- + Oxygen + H+ <=> 7-Chloro-L-tryptophan + FAD + 2 H2O [EC 1.14.19.9]. Catalysed by tryptophan 7-halogenase (prnA, rebH, K14266).
Step 2: 7-Chloro-L-tryptophan => 2-Imino-3-(7-chloroindol-3-yl)propanoate. Reaction R09560: 7-Chloro-L-tryptophan + Oxygen <=> 2-Imino-3-(7-chloroindol-3-yl)propanoate + Hydrogen peroxide [EC 1.4.3.23]. Catalysed by 7-chloro-L-tryptophan oxidase (rebO, K19884).
Step 3: 2-Imino-3-(7-chloroindol-3-yl)propanoate => 3,4-Bis(7-chloroindol-3-yl)pyrrole-2,5-dicarboxylate. Reaction R09566: 4 2-Imino-3-(7-chloroindol-3-yl)propanoate + Oxygen <=> 2 3,4-Bis(7-chloroindol-3-yl)pyrrole-2,5-dicarboxylate + 2 Ammonia + 2 H2O [EC 1.21.98.2]. Catalysed by dichlorochromopyrrolate synthase / catalase (rebD, K19885).
Step 4: 3,4-Bis(7-chloroindol-3-yl)pyrrole-2,5-dicarboxylate => Dichloroarcyriaflavin A. Reaction R09567: 3,4-Bis(7-chloroindol-3-yl)pyrrole-2,5-dicarboxylate + 4 Oxygen + 4 NADH + 4 H+ <=> Dichloroarcyriaflavin A + 2 CO2 + 6 H2O + 4 NAD+ [EC 1.13.12.17]. Catalysed by flavin-dependent monooxygenase RebC (rebC, K19886); cytochrome P450 RebP (rebP, K19887).
Step 5: Dichloroarcyriaflavin A => 4'-O-Demethylrebeccamycin. Reaction R09568: 4'-O-Demethylrebeccamycin + H2O <=> Dichloroarcyriaflavin A + beta-D-Glucose [EC 4.3.3.5]. Catalysed by 4'-demethylrebeccamycin synthase (rebG, K19888).
Step 6: 4'-O-Demethylrebeccamycin => Rebeccamycin. Reaction R09569: 4'-O-Demethylrebeccamycin + S-Adenosyl-L-methionine <=> Rebeccamycin + S-Adenosyl-L-homocysteine [EC 2.1.1.164]. Catalysed by demethylrebeccamycin-D-glucose O-methyltransferase (rebM, K19889).

Violacein biosynthesis, tryptophan => violacein (module M00808):
Step 1: L-Tryptophan => IPA imine. Reaction R11119 (staO, vioA), as in step 1 of module M00805.
Step 2: IPA imine => Protodeoxyviolaceinic acid. Reaction R11131: 2 IPA imine <=> Protodeoxyviolaceinic acid. Catalysed by violacein biosynthesis protein VioB (vioB, K20087); violacein biosynthesis protein VioE (vioE, K20088).
Step 3: Protodeoxyviolaceinic acid => Protoviolaceinic acid. Reaction R11134: Protodeoxyviolaceinic acid + NADPH + Oxygen + H+ <=> Protoviolaceinic acid + NADP+ + H2O [EC 1.14.13.217]. Catalysed by protodeoxyviolaceinate monooxygenase (vioD, K20089).
Step 4: Protoviolaceinic acid <=> Violaceinic acid. Reaction R11135: Protoviolaceinic acid + Oxygen + NADPH + H+ <=> Violaceinic acid + NADP+ + H2O [EC 1.14.13.224]. Catalysed by violacein synthase (vioC, K20090).
Step 5: Violaceinic acid => Violacein. Reaction R11136: Violaceinic acid + Oxygen <=> Violacein + CO2 + H2O. Non-enzymatic.

Pyrrolnitrin biosynthesis, tryptophan => pyrrolnitrin (module M00790):
Step 1: L-Tryptophan => 7-Chloro-L-tryptophan. Reaction R09570 (prnA), as in step 1 of module M00789.
Step 2: 7-Chloro-L-tryptophan => Monodechloroaminopyrrolnitrin. Reaction R11105: 7-Chloro-L-tryptophan + Oxygen <=> Monodechloroaminopyrrolnitrin + CO2 + 2 H2O. Catalysed by monodechloroaminopyrrolnitrin synthase (prnB, K19981).
Step 3: Monodechloroaminopyrrolnitrin => Aminopyrrolnitrin. Reaction R11106: Monodechloroaminopyrrolnitrin + FADH2 + Cl- + Oxygen + H+ <=> Aminopyrrolnitrin + FAD + 2 H2O [EC 1.14.19.-]. Catalysed by tetracycline 7-halogenase / FADH2 O2-dependent halogenase (ctcP, cts4, K14257).
Step 4: Aminopyrrolnitrin => Pyrrolnitrin. Reaction R11107: Aminopyrrolnitrin + 2 NADPH + 2 Oxygen + 2 H+ <=> Pyrrolnitrin + 2 NADP+ + 2 H2O [EC 1.14.13.-]. Catalysed by aminopyrrolnitrin oxygenase (prnD, K19982).

Further reactions:
- Reaction R12436: L-Tryptophan + L-Histidine <=> Histidyltryptophyldiketopiperazine [EC 6.3.2.-]. Catalysed by histidyltryptophyldiketopiperazine synthetase (ROQA, K23888).
- Histidyltryptophyldiketopiperazine => Roquefortine D. Reaction R12437: Histidyltryptophyldiketopiperazine + Dimethylallyl diphosphate <=> Roquefortine D + Diphosphate [EC 2.5.1.-]. Catalysed by roquefortine prenyltransferase (ROQD, K23889).
- Reaction R12440: Roquefortine D <=> Roquefortine C [EC 1.-.-.-]. Catalysed by gliotoxin/aspirochlorine/mycotoxins biosynthesis cytochrome P450 monooxygenase (GLIC, ACLC, K21294).
- Roquefortine C => Glandicoline A. Reaction R12441: Roquefortine C + 2 [Reduced NADPH---hemoprotein reductase] + 2 Oxygen <=> Glandicoline A + 2 [Oxidized NADPH---hemoprotein reductase] + 3 H2O [EC 1.14.14.-]. Catalysed by mycotoxins biosynthesis FAD-dependent monooxygenase (ROQM, K23890).
- Glandicoline A => Glandicoline B. Reaction R12442: Glandicoline A + [Reduced NADPH---hemoprotein reductase] + Oxygen <=> Glandicoline B + [Oxidized NADPH---hemoprotein reductase] + H2O [EC 1.14.14.-]. Catalysed by mycotoxins biosynthesis cytochrome P450 monooxygenase RoqO (ROQO, K23892).
- Glandicoline B => Meleagrin. Reaction R12443: Glandicoline B + S-Adenosyl-L-methionine <=> Meleagrin + S-Adenosyl-L-homocysteine [EC 2.1.1.-]. Catalysed by glandicoline B O-methyltransferase (ROQN, K23891).
- Roquefortine C => N1-Hydroxy-roquefortine C. Reaction R12444: Roquefortine C + [Reduced NADPH---hemoprotein reductase] + Oxygen <=> N1-Hydroxy-roquefortine C + [Oxidized NADPH---hemoprotein reductase] + H2O [EC 1.14.14.-]. Catalysed by mycotoxins biosynthesis FAD-dependent monooxygenase (ROQM, K23890).
- N1-Hydroxy-roquefortine C => Roquefortine L. Reaction R12445: N1-Hydroxy-roquefortine C + [Reduced NADPH---hemoprotein reductase] + Oxygen <=> Roquefortine L + [Oxidized NADPH---hemoprotein reductase] + 2 H2O [EC 1.14.14.-]. Catalysed by mycotoxins biosynthesis FAD-dependent monooxygenase (ROQM, K23890).
- Roquefortine L => Glandicoline B. Reaction R12446: Roquefortine L + [Reduced NADPH---hemoprotein reductase] + Oxygen <=> Glandicoline B + [Oxidized NADPH---hemoprotein reductase] + H2O [EC 1.14.14.-]. Catalysed by mycotoxins biosynthesis cytochrome P450 monooxygenase RoqO (ROQO, K23892).
- N1-Hydroxy-roquefortine C => Roquefortine F. Reaction R12447: N1-Hydroxy-roquefortine C + S-Adenosyl-L-methionine <=> Roquefortine F + S-Adenosyl-L-homocysteine [EC 2.1.1.-]. Catalysed by glandicoline B O-methyltransferase (ROQN, K23891).
- Roquefortine F => Neoxaline. Reaction R12448: Roquefortine F + [Reduced NADPH---hemoprotein reductase] + Oxygen <=> Neoxaline + [Oxidized NADPH---hemoprotein reductase] + H2O [EC 1.14.14.-]. Catalysed by mycotoxins biosynthesis cytochrome P450 monooxygenase RoqO (ROQO, K23892).
- Reaction R12438: Histidyltryptophyldiketopiperazine <=> Dehydrohistidyltryptophyldiketopiperazine [EC 1.-.-.-]. Catalysed by gliotoxin/aspirochlorine/mycotoxins biosynthesis cytochrome P450 monooxygenase (GLIC, ACLC, K21294).
- Dehydrohistidyltryptophyldiketopiperazine => Roquefortine C. Reaction R12439: Dehydrohistidyltryptophyldiketopiperazine + Dimethylallyl diphosphate <=> Roquefortine C + Diphosphate [EC 2.5.1.-]. Catalysed by roquefortine prenyltransferase (ROQD, K23889).
- Protodeoxyviolaceinic acid <=> Deoxyviolaceinic acid. Reaction R11132: Protodeoxyviolaceinic acid + Oxygen + NADPH + H+ <=> Deoxyviolaceinic acid + NADP+ + H2O [EC 1.14.13.224]. Catalysed by violacein synthase (vioC, K20090).
- Deoxyviolaceinic acid => Deoxyviolacein. Reaction R11133: Deoxyviolaceinic acid + Oxygen <=> Deoxyviolacein + CO2 + H2O. Non-enzymatic.
- Protodeoxyviolaceinic acid => Protoviolaceinic acid. Reaction R11158: Protodeoxyviolaceinic acid + NADH + H+ + Oxygen <=> Protoviolaceinic acid + NAD+ + H2O [EC 1.14.13.217]. Catalysed by protodeoxyviolaceinate monooxygenase (vioD, K20089).
- Protoviolaceinic acid <=> Violaceinic acid. Reaction R11373: Protoviolaceinic acid + Oxygen + NADH + H+ <=> Violaceinic acid + NAD+ + H2O [EC 1.14.13.224]. Catalysed by violacein synthase (vioC, K20090).
- Protodeoxyviolaceinic acid <=> Deoxyviolaceinic acid. Reaction R11374: Protodeoxyviolaceinic acid + Oxygen + NADH + H+ <=> Deoxyviolaceinic acid + NAD+ + H2O [EC 1.14.13.224]. Catalysed by violacein synthase (vioC, K20090).
- Reaction R11138: dTDP-3-amino-2,3,6-trideoxy-4-keto-D-glucose <=> dTDP-3-amino-4-oxo-2,3,6-trideoxy-L-allose. Catalysed by 5-epimerase (evaD, eryBVII, K16438).
- Reaction R11139: dTDP-3-amino-4-oxo-2,3,6-trideoxy-L-allose <=> dTDP-L-ristosamine. Catalysed by dTDP-3-amino-4-oxo-2,3,6-trideoxy-L-allose reductase (staK, K20085).

Modules:
- Rebeccamycin biosynthesis, tryptophan => rebeccamycin (M00789)
- Fumitremorgin alkaloid biosynthesis, tryptophan + proline => fumitremorgin C/A (M00786)
- Pyrrolnitrin biosynthesis, tryptophan => pyrrolnitrin (M00790)
- Staurosporine biosynthesis, tryptophan => staurosporine (M00805)
- Violacein biosynthesis, tryptophan => violacein (M00808)

Related pathways:
- Phenylalanine, tyrosine and tryptophan biosynthesis (map00400)
- Polyketide sugar unit biosynthesis (map00523)

References:
- Sanchez C et al. Indolocarbazole natural products: occurrence, biosynthesis, and biological activity. Nat Prod Rep 23:1007-45 (2006) doi:10.1039/b601930g
- Onaka H et al. Cloning of the staurosporine biosynthetic gene cluster from Streptomyces sp. TP-A0274 and its heterologous expression in Streptomyces lividans. J Antibiot (Tokyo) 55:1063-71 (2002) doi:10.7164/antibiotics.55.1063
- Lee ME et al. Expression-level optimization of a multi-enzyme pathway in the absence of a high-throughput assay. Nucleic Acids Res 41:10668-78 (2013) doi:10.1093/nar/gkt809
- Onaka H et al. Characterization of the biosynthetic gene cluster of rebeccamycin from Lechevalieria aerocolonigenes ATCC 39243. Biosci Biotechnol Biochem 67:127-38 (2003) doi:10.1271/bbb.67.127
- Hammer PE et al. Four genes from Pseudomonas fluorescens that encode the biosynthesis of pyrrolnitrin. Appl Environ Microbiol 63:2147-54 (1997) PMID:9172332
- Mundt K et al. Identification of the verruculogen prenyltransferase FtmPT3 by a combination of chemical, bioinformatic and biochemical approaches. Chembiochem 13:2583-92 (2012) doi:10.1002/cbic.201200523
- PubMed ids linked to this entry: 12617516, 12619684, 17119643, 23109474, 24038353, 9172332
